EC 2.7.1.185: mevalonate 3-kinase

Class: Transferases (EC 2.-.-.-) > Transferring phosphorus-containing groups (EC 2.7.-.-) > Phosphotransferases with an alcohol group as acceptor (EC 2.7.1.-)
Reaction catalysed:
- (R)-mevalonate + ATP = (R)-3-phosphomevalonate + ADP + H(+)
Rhea reactions: (R)-mevalonate + ATP = (R)-3-phosphomevalonate + ADP + H(+) (RHEA:42884)
Comments:
- Mevalonate 3-kinase and EC 2.7.1.186 act sequentially in an alternate mevalonate pathway in the archaeon Thermoplasma acidophilum.
- Mevalonate 3-kinase is different from EC 2.7.1.36, which transfers phosphate to position 5 of (R)-mevalonate and is part of the classical mevalonate pathway in eukaryotes and archaea.
Pathways recorded on its proteins:
- Isoprenoid biosynthesis; isopentenyl diphosphate biosynthesis via mevalonate pathway (2)

Swiss-Prot proteins (2 in 2 organisms):
- Picrophilus torridus (strain ATCC 700027 / DSM 9790 / JCM 10055 / NBRC 100828 / KAW 2/3): PTO1356 (Q6KZB1)
- Thermoplasma acidophilum (strain ATCC 25905 / DSM 1728 / JCM 9062 / NBRC 15155 / AMRC-C165): Ta1305 (Q9HIN1)
